One subsystem of Published model iCB925, a genome-scale metabolic model of an organism that the file does not name: 1 reaction and 1 gene.
The model file names no subsystems; reactions are grouped by the subsystem or pathway that their identifiers have in BiGG, VMH, KEGG or MetaCyc, so a group may be only a fragment of its pathway.

1. UDP N acetylglucosamine 4 epimerase, EC 5.1.3.2, 5.1.3.7
   uacgam <-> udpacgal  (cytoplasm)
   Genes: Cbei_4420

Subsystem: Aminosugars metabolism